meso-2,6-diaminoheptanedioate:NADP+ oxidoreductase (deaminating)
KEGG reaction R02755

## Equation
meso-2,6-Diaminoheptanedioate + NADP+ + H2O <=> L-2-Amino-6-oxoheptanedioate + Ammonia + NADPH + H+

## Compounds
* H2O (C00001, H2O)
* NADPH (C00005, C21H30N7O17P3)
* NADP+ (C00006, C21H29N7O17P3)
* Ammonia (C00014, NH3)
* H+ (C00080, H)
* meso-2,6-Diaminoheptanedioate (C00680, C7H14N2O4)
* L-2-Amino-6-oxoheptanedioate (C03871, C7H11NO5)

## Substrate-product pairs
* NADPH / NADP+ (RC00001)
* meso-2,6-Diaminoheptanedioate / L-2-Amino-6-oxoheptanedioate (RC00006)

## Pathways
* Lysine biosynthesis (map00300)
* Metabolic pathways (map01100)
* Biosynthesis of secondary metabolites (map01110)
* Biosynthesis of amino acids (map01230)

## Modules
* Lysine biosynthesis, DAP dehydrogenase pathway, aspartate => lysine (M00526)

## Enzymes
* diaminopimelate dehydrogenase (EC 1.4.1.16)

## Orthologs
* diaminopimelate dehydrogenase (dapdh, K03340)

## Cross-references
* RHEA: 13564
